Reaction: Extracellular lipopolysaccharide group O:28ac with a short O antigen polysaccharide (MNXM1092103) + undecaprenyl diphosphate (MNXM1364680) = Periplasmic O antigen group O:28ac polysaccharide with a short chain length (15 repeat units) (MNXM1092311) + Core oligosaccharide lipid A (MNXM47647)
Not balanced or not checked.
Compounds:
- Extracellular lipopolysaccharide group O:28ac with a short O antigen polysaccharide (MNXM1092103; biggM:LPS28ac_ST)
- undecaprenyl diphosphate (MNXM1364680; chebi:53042), C55H92O7P2, charge 0, SMILES CC(C)=CCCC(C)=CCCC(C)=CCCC(C)=CCCC(C)=CCCC(C)=CCCC(C)=CCCC(C)=CCCC(C)=CCCC(C)=CCCC(C)=CCOP(=O)(O)OP(=O)(O)O
- Periplasmic O antigen group O:28ac polysaccharide with a short chain length (15 repeat units) (MNXM1092311; biggM:OA28ac_ST)
- Core oligosaccharide lipid A (MNXM47647; biggM:colipa), C176H307N2O100P4, charge -7, SMILES CCCCCCCCCCCCCC(=O)OC(CCCCCCCCCCC)CC(=O)OC1C(NC(=O)CC(CCCCCCCCCCC)OC(=O)CCCCCCCCCCC)C(OCC2OC(OP(=O)([O-])O)C(NC(=O)CC(O)CCCCCCCCCCC)C(OC(=O)CC(O)CCCCCCCCCCC)C2O)OC(COC2(C(=O)[O-])CC(OC3(C(=O)[O-])CC(OC4(C(=O)[O-])CC(O)C(O)C(C(O)CO)O4)C(OC4OC(C)C(O)C(O)C4O)C(C(O)CO)O3)C(OC3OC(C(O)CO)C(OP(=O)([O-])O)C(OC4OC(C(O)COC5OC(C(O)CO)C(O)C(O)C5O)C(OP(=O)([O-])O)C(OC5OC(COC6OC(CO)C(O)C(O)C6O)C(O)C(OC6OC(CO)C(O)C(O)C6OC6OC(COC7OC(C(O)CO)C(O)C(O)C7O)C(O)C(O)C6O)C5O)C4O)C3O)C(C(O)CO)O2)C1OP(=O)([O-])O

The same reaction in each source database:
- BiGG: H+ + Undecaprenyl diphosphate + Extracellular lipopolysaccharide group O:28ac with a short O antigen polysaccharide = Core oligosaccharide lipid A + Periplasmic O antigen group O:28ac polysaccharide with a short chain length (15 repeat units)

Names: Short O-antigen polysaccharide consisting of 15 repeat units group O:28ac to lipopolysaccharide ligase

Source identifiers: BiGG OA28acLST
MetaNetX MNXR159886
